The molecular effect of metastasis suppressors on Src signaling and tumorigenesis: new therapeutic targets
The molecular effect of metastasis suppressors on Src signaling and tumorigenesis: new therapeutic targets. Wensheng Liu, et al. Oncotarget. 2015 Nov 3;6(34):35522-35541. PMC4742122, F6

A. NDRG1 inhibits Src activity and its downstream signaling pathway. B. Line drawings of the structures of potential anti-metastatic agents under development. A. NDRG1 expression inhibits c-Src phosphorylation at its activating site (Tyr416). This occurs through NDRG1-induced reduction in EGFR expression, abrogation of EGF-mediated EGFR activation, and thus preventing the EGFR-c-Src interaction. Moreover, NDRG1 was shown to suppress Rac1 activity by modulating the phosphorylation of a c-Src down-stream effector, namely p130Cas and its association with CrkII, which acts as a molecular switch to activate Rac1. B. Line drawings of: Genistein, KISS1-derived peptide, etoposide, atrasentan, di-2-pyridylketone 4,4,-dimethyl-3-thiosemicarbazone (Dp44mT) and di-2-pyridylketone 4-cyclohexyl-4-methyl-3-thiosemicarbazone (DpC).

Automatic matches of the figure's words to Homo sapiens gene names (unchecked): EGF, EGFR, SRC, NDRG1, RAC1, GTS
Automatic matches of the figure's words to Mus musculus gene names (unchecked): Egf, Egfr, Src, Ndrg1, Rac1, oh
